One subsystem of Thomas2014 - The effect of aspirin resistance on platelet metabolism (constraint-based modelling) (BioModels MODEL1401290000), a genome-scale metabolic model of an unnamed organism: 6 reactions.

1. H2O transport, peroxisomal
   H2O cytosol [cytosol] <=> H2O peroxisome [peroxisome]

2. H transporter, peroxisome
   H+ cytosol [cytosol] <=> H+ peroxisome [peroxisome]

3. superoxide anion transport via diffusion (peroxisome)
   Superoxide anion cytosol [cytosol] <=> Superoxide anion peroxisome [peroxisome]

4. urate export from peroxisome
   Urate peroxisome [peroxisome] <=> Urate cytosol [cytosol]

5. xanthine diffusion in peroxisome
   Xanthine cytosol [cytosol] <=> Xanthine peroxisome [peroxisome]

6. Hypoxanthine diffusion in peroxisome
   Hypoxanthine cytosol [cytosol] <=> Hypoxanthine peroxisome [peroxisome]

Subsystem: Transport, Peroxisomal